Target: HOXD13
Organism: Homo sapiens
Identifier: P35453
Protein name: Homeobox protein Hox-D13

Regulation collected from pathway and interaction resources:
1. E2F4 (Transcription factor E2F4) regulates transcription of HOXD13 [HTRIdb; PMID 17531812]
2. EZH2 (Histone-lysine N-methyltransferase EZH2) induces transcription of HOXD13 [IntAct; PMID 25417162]
3. MYC (Myc proto-oncogene protein) induces transcription of HOXD13 [DoRothEA-A, HTRI, HTRIdb, RegNetwork, TRED, DoRothEA confidence A; PMID 12695333]

Intercellular roles and location: intracellular